# 1,4-dihydroxy-2-naphthoyl-CoA hydrolase
KEGG reaction R07262

## Equation
1,4-Dihydroxy-2-naphthoyl-CoA + H2O <=> 1,4-Dihydroxy-2-naphthoate + CoA

## Compounds
H2O (C00001, H2O)
CoA (C00010, C21H36N7O16P3S)
1,4-Dihydroxy-2-naphthoate (C03657, C11H8O4)
1,4-Dihydroxy-2-naphthoyl-CoA (C15547, C32H42N7O19P3S)

## Substrate-product pairs
CoA / 1,4-Dihydroxy-2-naphthoyl-CoA (RC00004)
1,4-Dihydroxy-2-naphthoate / 1,4-Dihydroxy-2-naphthoyl-CoA (RC00174)

## Pathways
Ubiquinone and other terpenoid-quinone biosynthesis (map00130)
Metabolic pathways (map01100)
Biosynthesis of secondary metabolites (map01110)
Biosynthesis of cofactors (map01240)

## Modules
Menaquinone biosynthesis, chorismate (+ polyprenyl-PP) => menaquinol (M00116)
Phylloquinone biosynthesis, chorismate (+ phytyl-PP) => phylloquinol (M00932)

## Enzymes
1,4-dihydroxy-2-naphthoyl-CoA hydrolase (EC 3.1.2.28)

## Orthologs
1,4-dihydroxy-2-naphthoyl-CoA hydrolase (K12073)
1,4-dihydroxy-2-naphthoyl-CoA hydrolase (menI, DHNAT, K19222): Arabidopsis DHNAT1, DHNAT2; E. coli menI

## Cross-references
RHEA: 26312
